Organism: Rattus norvegicus

Receptors in cell-cell communication lists:
- Adcyap1r1 (Pituitary adenylate cyclase-activating polypeptide type I receptor): listed by ConnectomeDB2025; inferred from the human pair; PMID 10583729, 8146174
- Npr3 (Atrial natriuretic peptide receptor 3): listed by ConnectomeDB2025; inferred from the human pair; PMID 16723209
- Sctr (Secretin receptor): listed by ConnectomeDB2025; inferred from the human pair; PMID 1646711
- Vipr1 (Vasoactive intestinal polypeptide receptor 1): listed by ConnectomeDB2025; PMID 10801840, 11027527, 11931347, 15247290, 16930633, 8074647, 8390245, 8791009, 9152366, 9437714, 9454823, 9726637, 9928018
- Vipr2 (Vasoactive intestinal polypeptide receptor 2): listed by ConnectomeDB2025; inferred from the human pair; PMID 10570056, 10801840, 11931347, 16930633, 9152366, 9437714, 9454823, 9726637, 9928018

Ligand: Vip
Protein name: VIP peptides